Category: Keratin associated proteins
Organism: Homo sapiens
Source: HGNC, mainclass

Members (94):
KRTAP1-1, KRTAP1-3, KRTAP1-4, KRTAP1-5, KRTAP10-1, KRTAP10-10, KRTAP10-11, KRTAP10-12, KRTAP10-2, KRTAP10-3, KRTAP10-4, KRTAP10-5, KRTAP10-6, KRTAP10-7, KRTAP10-8, KRTAP10-9, KRTAP11-1, KRTAP12-1, KRTAP12-2, KRTAP12-3, KRTAP12-4, KRTAP13-1, KRTAP13-2, KRTAP13-3, KRTAP13-4, KRTAP15-1, KRTAP16-1, KRTAP17-1, KRTAP19-1, KRTAP19-2, KRTAP19-3, KRTAP19-4, KRTAP19-5, KRTAP19-6, KRTAP19-7, KRTAP19-8, KRTAP2-1, KRTAP2-2, KRTAP2-3, KRTAP2-4, KRTAP20-1, KRTAP20-2, KRTAP20-3, KRTAP20-4, KRTAP21-1, KRTAP21-2, KRTAP21-3, KRTAP22-1, KRTAP22-2, KRTAP23-1
KRTAP24-1, KRTAP25-1, KRTAP26-1, KRTAP27-1, KRTAP29-1, KRTAP3-1, KRTAP3-2, KRTAP3-3, KRTAP4-1, KRTAP4-11, KRTAP4-12, KRTAP4-16, KRTAP4-2, KRTAP4-3, KRTAP4-4, KRTAP4-5, KRTAP4-6, KRTAP4-7, KRTAP4-8, KRTAP4-9, KRTAP5-1, KRTAP5-10, KRTAP5-11, KRTAP5-2, KRTAP5-3, KRTAP5-4, KRTAP5-5, KRTAP5-6, KRTAP5-7, KRTAP5-8, KRTAP5-9, KRTAP6-1, KRTAP6-2, KRTAP6-3, KRTAP7-1, KRTAP8-1, KRTAP9-1, KRTAP9-2, KRTAP9-3, KRTAP9-4, KRTAP9-6, KRTAP9-7, KRTAP9-8, KRTAP9-9